MetaCyc pathway: β-alanine betaine biosynthesis

3 reactions in ModelSEED biochemistry, ordered through shared intermediates.

1. rxn24162 | RXN-6461.c | S-Adenosyl-L-methionine + beta-Alanine <=> S-Adenosyl-homocysteine + H+ + N-methyl-beta-alanine | EC 2.1.1.49
2. rxn24163 | RXN-6462.c | S-Adenosyl-L-methionine + N-methyl-beta-alanine <=> S-Adenosyl-homocysteine + H+ + N,N-dimethyl-beta-alanine | EC 2.1.1.-
3. rxn24164 | RXN-6464.c | S-Adenosyl-homocysteine + H+ + Trimethylalanine => S-Adenosyl-L-methionine + N,N-dimethyl-beta-alanine | EC 2.1.1.-

Classes: Betaine Biosynthesis; Other Amino Acid Degradation; Amine and Polyamine Biosynthesis; Amino Acid Degradation; Degradation/Utilization/Assimilation